Leucine Biosynthesis (SMP0002374, PW002475)

Organism: Saccharomyces cerevisiae
Category: Metabolite Pathway / Metabolic

Summary:
Leucine biosynthesis involves a five-step conversion process starting with the valine precursor 2-keto-isovalerate interacting with acetyl-CoA and water through a 2-isopropylmalate synthase resulting in Coenzyme A, hydrogen Ion and 2-isopropylmalic acid. The latter compound reacts with isopropylmalate isomerase which dehydrates the compound resulting in a Isopropylmaleate. This compound reacts with water through a isopropylmalate isomerase resulting in 3-isopropylmalate. This compound interacts with a NAD-driven D-malate / 3-isopropylmalate dehydrogenase results in 2-isopropyl-3-oxosuccinate. This compound interacts spontaneously with hydrogen resulting in the release of carbon dioxide and ketoleucine. Ketoleucine interacts in a reversible reaction with L-glutamic acid through a branched-chain amino-acid aminotransferase resulting in Oxoglutaric acid and L-leucine. L-leucine can then be exported outside the cytoplasm through a transporter: L-amino acid efflux transporter. In the final step, ketoleucine can be catalyzed to form L-leucine by branched-chain amino-acid aminotransferase (IlvE) and tyrosine aminotransferase (TryB). L-Glutamic acid can also be transformed into oxoglutaric acid by these two enzymes. Tyrosine aminotransferase can be suppressed by lecuine, and inhibited by 2-keto-isovarlerate and its end product, tyrosine. 2-ketoisocaproate can not be introduced if 2-keto-isovarlerate inhibit TyrB and IlvE is absent.

Metabolites:
2-Isopropyl-3-oxosuccinate; 2-Isopropylmalic acid; 3-Isopropylmalate; 3-Methyl-2-oxovaleric acid; Acetyl-CoA; Carbon dioxide; Coenzyme A; Hydrogen Ion; Isopropylmaleate; Ketoleucine; L-Glutamic acid; L-Leucine; NAD; NADH; Oxoglutaric acid; Water

Reactions and transport:
1. Water + 3-Methyl-2-oxovaleric acid + Acetyl-CoA => Coenzyme A + Hydrogen Ion + 2-Isopropylmalic acid; EC 2.3.3.13
2. 2-Isopropylmalic acid => Water + Isopropylmaleate; catalysed by isopropylmalate isomerase; EC 4.2.1.33
3. Water + Isopropylmaleate => 3-Isopropylmalate; catalysed by isopropylmalate isomerase
4. 3-Isopropylmalate + NAD => NADH + Hydrogen Ion + 2-Isopropyl-3-oxosuccinate; catalysed by 3-isopropylmalate dehydrogenase; EC 1.1.1.85
5. Hydrogen Ion + 2-Isopropyl-3-oxosuccinate => Carbon dioxide + Ketoleucine; spontaneous
6. L-Glutamic acid + Ketoleucine => Oxoglutaric acid + L-Leucine; catalysed by branched-chain amino-acid aminotransferase, tyrosine aminotransferase; EC 2.6.1.42

Regulation:
Activation (+): 3-Methyl-2-oxovaleric acid; Isoleucine Biosynthesis

Linked pathways:
Isoleucine Biosynthesis (SMP0002375)

References:
PMID 6330094, PMID 765733, PMID 23642236, PMID 8702755, PMID 12626680, PMID 9279396